Reaction: GDP (MNXM1103285) + a di-trans,poly-cis-dolichyl beta-D-mannosyl phosphate (MNXM1560874) = GDP-alpha-D-mannose (MNXM1104188) + a di-trans,poly-cis-dolichyl phosphate (MNXM1560871)
Not balanced or not checked.
Compounds:
- GDP (MNXM1103285; chebi:58189), C10H12N5O11P2, charge -3, SMILES NC1=NC2=C(N=CN2[C@@H]2O[C@H](COP(=O)([O-])OP(=O)([O-])[O-])[C@@H](O)[C@H]2O)C(=O)N1
- a di-trans,poly-cis-dolichyl beta-D-mannosyl phosphate (MNXM1560874; rheaP:19501)
- GDP-alpha-D-mannose (MNXM1104188; chebi:57527), C16H23N5O16P2, charge -2, SMILES NC1=NC2=C(N=CN2[C@@H]2O[C@H](COP(=O)([O-])OP(=O)([O-])O[C@H]3O[C@H](CO)[C@@H](O)[C@H](O)[C@@H]3O)[C@@H](O)[C@H]2O)C(=O)N1
- a di-trans,poly-cis-dolichyl phosphate (MNXM1560871; rheaP:19498)

The same reaction in each source database:
- Rhea: a di-trans,poly-cis-dolichyl phosphate + GDP-alpha-D-mannose = a di-trans,poly-cis-dolichyl beta-D-mannosyl phosphate + GDP

Names: dolichyl-phosphate beta-D-mannosyltransferase
EC numbers: 2.4.1.83 (dolichyl-phosphate beta-D-mannosyltransferase)
Source identifiers: Rhea 21184
MetaNetX MNXR166131
